The possible mechanistic roles of platelets in cancer metastasis
A Platelet-Mimetic Paradigm for Metastasis-Targeted Nanomedicine Platforms. Christa L. Modery-Pawlowski, et al. Biomacromolecules. ;14(3):910-919. PMC3690560, F1

Schematic of the possible mechanistic roles of platelets in cancer metastasis. 1) Active platelets can promote epithelial-to-mesenchymal transition in cancer cells by secretion of TGFβ and activation of TGFβ/Smad and NF-kB pathways, 2) Active platelets can secrete pro-angiogenic cytokines (e.g. VEGF-A, PDGF etc) and proteases (e.g. MMP-2, MMP-9 etc) to influence tumor vascularization, matrix and basement membrane degradation, cancer cell migration and intravasation, 3) Following intravasation, tumor cells can induce further platelet activation (e.g. via tissue factor pathway) and aggregation around themselves to form a ‘platelet cloak’ to stay protected from immune surveillance in circulation, 4) Active platelets can facilitate the arrest of circulating tumor cells under dynamic blood flow conditions with the assist of leukocytes onto the vascular wall at secondary sites, and mediate endothelial retraction, matrix degradation and extravasation, and 5) Active platelet secretome and platelet-mediated recruitment of leukocytes can regulate inflammation, matrix remodeling and angiogenesis to promote metastatic microenvironment.
